Linuron (part 1 of 2)
Rattus norvegicus, Comparative Toxicogenomics Database, MeSH D008044

Linuron results in decreased expression of mRNA:
- Cdk2, Cyp11a1, Eif4e, Hsd3b2, Mfn2, Myc, Rps6kb2, Rptor, Shbg, Srd5a1, Star (PMID 28705778)
- Ar, Bmp4, Bmpr1b, Egfr, Fgfr2, Gpc1, Igf1r, Igfbp5, Notch2 (PMID 12730624)
- Fshr, Hsd3b1, Inha, Inhba, Lhcgr (PMID 36410587)
- Cyp17a1, Hsd17b3, Pcna (PMID 28007637)
- Hbg1, Idi1 (PMID 16498641)

Linuron results in increased expression of mRNA:
- Apaf1, Becn1, Casp3, Cdkn1a, Cox7a2, Tsc1, Tsc2 (PMID 28705778)
- Bax, Ddx4 (PMID 36410587)
- Dll1, Igf1 (PMID 12730624)
- Myom2 (PMID 16498641)

Linuron results in decreased expression of protein:
- Cyp11a1, Pcna (PMID 28007637)

Linuron affects the activity of protein:
- Cyp2b1, Cyp2b2 (PMID 7823289)

Linuron binds to protein:
- Ar (PMID 10910998)

Linuron results in increased activity of protein:
- Cyp1a1 (PMID 7823289)

Linuron affects the expression of mRNA:
- Timp3 (PMID 12730624)

Interactions in context:
- [Dibutyl Phthalate co-treated with Diethylhexyl Phthalate co-treated with vinclozolin co-treated with prochloraz co-treated with procymidone co-treated with Linuron co-treated with epoxiconazole co-treated with Dichlorodiphenyl Dichloroethylene] results in decreased expression of ACTN1 mRNA (PMID 25607892)
- Linuron binds to and results in decreased activity of AR protein (PMID 14687758, 18315717)
- Linuron inhibits the reaction [Dihydrotestosterone binds to and results in increased activity of AR protein] (PMID 10964759)
- Linuron inhibits the reaction [Metribolone binds to AR protein] (PMID 10910998)
- [Plasticizers co-treated with Fungicides, Industrial co-treated with Linuron co-treated with enzacamene co-treated with octylmethoxycinnamate co-treated with Dichlorodiphenyl Dichloroethylene co-treated with butylparaben co-treated with Acetaminophen] results in decreased expression of AVP mRNA (PMID 34383603)
- [Dibutyl Phthalate co-treated with Diethylhexyl Phthalate co-treated with vinclozolin co-treated with prochloraz co-treated with procymidone co-treated with Linuron co-treated with epoxiconazole co-treated with Dichlorodiphenyl Dichloroethylene] results in decreased expression of BACE1 mRNA (PMID 25607892)
- [Dibutyl Phthalate co-treated with Diethylhexyl Phthalate co-treated with vinclozolin co-treated with prochloraz co-treated with procymidone co-treated with Linuron co-treated with epoxiconazole co-treated with Dichlorodiphenyl Dichloroethylene] results in increased expression of BACE2 mRNA (PMID 25607892)
- [Dibutyl Phthalate co-treated with Diethylhexyl Phthalate co-treated with vinclozolin co-treated with prochloraz co-treated with procymidone co-treated with Linuron co-treated with epoxiconazole co-treated with Dichlorodiphenyl Dichloroethylene] results in decreased expression of BDNF mRNA (PMID 25607892)
- [Dibutyl Phthalate co-treated with Diethylhexyl Phthalate co-treated with vinclozolin co-treated with prochloraz co-treated with procymidone co-treated with Linuron co-treated with epoxiconazole co-treated with Dichlorodiphenyl Dichloroethylene] results in increased expression of BSN mRNA (PMID 25607892)
- [Dibutyl Phthalate co-treated with Diethylhexyl Phthalate co-treated with vinclozolin co-treated with prochloraz co-treated with procymidone co-treated with Linuron co-treated with epoxiconazole co-treated with Dichlorodiphenyl Dichloroethylene] results in increased expression of CACNA1A mRNA (PMID 25607892)
- [Dibutyl Phthalate co-treated with Diethylhexyl Phthalate co-treated with vinclozolin co-treated with prochloraz co-treated with procymidone co-treated with Linuron co-treated with epoxiconazole co-treated with Dichlorodiphenyl Dichloroethylene] results in increased expression of CACNA1B mRNA (PMID 25607892)
- [Dibutyl Phthalate co-treated with Diethylhexyl Phthalate co-treated with vinclozolin co-treated with prochloraz co-treated with procymidone co-treated with Linuron co-treated with epoxiconazole co-treated with Dichlorodiphenyl Dichloroethylene] results in increased expression of CACNA1C mRNA (PMID 25607892)
- [Dibutyl Phthalate co-treated with Diethylhexyl Phthalate co-treated with vinclozolin co-treated with prochloraz co-treated with procymidone co-treated with Linuron co-treated with epoxiconazole co-treated with Dichlorodiphenyl Dichloroethylene] results in increased expression of CACNA1D mRNA (PMID 25607892)
- [Dibutyl Phthalate co-treated with Diethylhexyl Phthalate co-treated with vinclozolin co-treated with prochloraz co-treated with procymidone co-treated with Linuron co-treated with epoxiconazole co-treated with Dichlorodiphenyl Dichloroethylene] results in increased expression of CACNA1G mRNA (PMID 25607892)
- [Dibutyl Phthalate co-treated with Diethylhexyl Phthalate co-treated with vinclozolin co-treated with prochloraz co-treated with procymidone co-treated with Linuron co-treated with epoxiconazole co-treated with Dichlorodiphenyl Dichloroethylene] results in decreased expression of CACNA1I mRNA (PMID 25607892)
- [Dibutyl Phthalate co-treated with Diethylhexyl Phthalate co-treated with vinclozolin co-treated with prochloraz co-treated with procymidone co-treated with Linuron co-treated with epoxiconazole co-treated with Dichlorodiphenyl Dichloroethylene] affects the expression of CACNA2D3 mRNA (PMID 25607892)
- [Dibutyl Phthalate co-treated with Diethylhexyl Phthalate co-treated with vinclozolin co-treated with prochloraz co-treated with procymidone co-treated with Linuron co-treated with epoxiconazole co-treated with Dichlorodiphenyl Dichloroethylene] results in increased expression of CACNB1 mRNA (PMID 25607892)
- [Dibutyl Phthalate co-treated with Diethylhexyl Phthalate co-treated with vinclozolin co-treated with prochloraz co-treated with procymidone co-treated with Linuron co-treated with epoxiconazole co-treated with Dichlorodiphenyl Dichloroethylene] results in increased expression of CACNB3 mRNA (PMID 25607892)
- [Dibutyl Phthalate co-treated with Diethylhexyl Phthalate co-treated with vinclozolin co-treated with prochloraz co-treated with procymidone co-treated with Linuron co-treated with epoxiconazole co-treated with Dichlorodiphenyl Dichloroethylene] results in decreased expression of CACNG2 mRNA (PMID 25607892)
- [Dibutyl Phthalate co-treated with Diethylhexyl Phthalate co-treated with vinclozolin co-treated with prochloraz co-treated with procymidone co-treated with Linuron co-treated with epoxiconazole co-treated with Dichlorodiphenyl Dichloroethylene] results in decreased expression of CACNG6 mRNA (PMID 25607892)
- [Dibutyl Phthalate co-treated with Diethylhexyl Phthalate co-treated with vinclozolin co-treated with prochloraz co-treated with procymidone co-treated with Linuron co-treated with epoxiconazole co-treated with Dichlorodiphenyl Dichloroethylene] results in increased expression of CACNG7 mRNA (PMID 25607892)
- [Dibutyl Phthalate co-treated with Diethylhexyl Phthalate co-treated with vinclozolin co-treated with prochloraz co-treated with procymidone co-treated with Linuron co-treated with epoxiconazole co-treated with Dichlorodiphenyl Dichloroethylene] results in decreased expression of CADM1 mRNA (PMID 25607892)
- [Dibutyl Phthalate co-treated with Diethylhexyl Phthalate co-treated with vinclozolin co-treated with prochloraz co-treated with procymidone co-treated with Linuron co-treated with epoxiconazole co-treated with Dichlorodiphenyl Dichloroethylene] results in increased expression of CAMK2B mRNA (PMID 25607892)
- [Dibutyl Phthalate co-treated with Diethylhexyl Phthalate co-treated with vinclozolin co-treated with prochloraz co-treated with procymidone co-treated with Linuron co-treated with epoxiconazole co-treated with Dichlorodiphenyl Dichloroethylene] affects the expression of CAMK2G mRNA (PMID 25607892)
- [Plasticizers co-treated with Fungicides, Industrial co-treated with Linuron co-treated with enzacamene co-treated with octylmethoxycinnamate co-treated with Dichlorodiphenyl Dichloroethylene co-treated with butylparaben co-treated with Acetaminophen] results in increased expression of CARTPT mRNA (PMID 34383603)
- [Dibutyl Phthalate co-treated with Diethylhexyl Phthalate co-treated with vinclozolin co-treated with prochloraz co-treated with procymidone co-treated with Linuron co-treated with epoxiconazole co-treated with Dichlorodiphenyl Dichloroethylene] results in decreased expression of CD44 mRNA (PMID 25607892)
- [Dibutyl Phthalate co-treated with Diethylhexyl Phthalate co-treated with vinclozolin co-treated with prochloraz co-treated with procymidone co-treated with Linuron co-treated with epoxiconazole co-treated with Dichlorodiphenyl Dichloroethylene] results in increased expression of CD81 mRNA (PMID 25607892)
- [Dibutyl Phthalate co-treated with Diethylhexyl Phthalate co-treated with vinclozolin co-treated with prochloraz co-treated with procymidone co-treated with Linuron co-treated with epoxiconazole co-treated with Dichlorodiphenyl Dichloroethylene] results in increased expression of CHGA mRNA (PMID 25607892)
- [Plasticizers co-treated with Fungicides, Industrial co-treated with Linuron co-treated with enzacamene co-treated with octylmethoxycinnamate co-treated with Dichlorodiphenyl Dichloroethylene co-treated with butylparaben co-treated with Acetaminophen] affects the expression of CRH mRNA (PMID 34383603)
- [Dibutyl Phthalate co-treated with Diethylhexyl Phthalate co-treated with vinclozolin co-treated with prochloraz co-treated with procymidone co-treated with Linuron co-treated with epoxiconazole co-treated with Dichlorodiphenyl Dichloroethylene] results in decreased expression of CYP19A1 mRNA (PMID 25607892)
- [Dibutyl Phthalate co-treated with Diethylhexyl Phthalate co-treated with vinclozolin co-treated with prochloraz co-treated with procymidone co-treated with Linuron co-treated with epoxiconazole co-treated with Dichlorodiphenyl Dichloroethylene] results in decreased expression of DCC mRNA (PMID 25607892)
- [Dibutyl Phthalate co-treated with Diethylhexyl Phthalate co-treated with vinclozolin co-treated with prochloraz co-treated with procymidone co-treated with Linuron co-treated with epoxiconazole co-treated with Dichlorodiphenyl Dichloroethylene] results in decreased expression of DLG1 mRNA (PMID 25607892)
- [Dibutyl Phthalate co-treated with Diethylhexyl Phthalate co-treated with vinclozolin co-treated with prochloraz co-treated with procymidone co-treated with Linuron co-treated with epoxiconazole co-treated with Dichlorodiphenyl Dichloroethylene] affects the expression of DLG4 mRNA (PMID 25607892)
- [Dibutyl Phthalate co-treated with Diethylhexyl Phthalate co-treated with vinclozolin co-treated with prochloraz co-treated with procymidone co-treated with Linuron co-treated with epoxiconazole co-treated with Dichlorodiphenyl Dichloroethylene] results in increased expression of DLG4 mRNA (PMID 25607892)
- [Dibutyl Phthalate co-treated with Diethylhexyl Phthalate co-treated with vinclozolin co-treated with prochloraz co-treated with procymidone co-treated with Linuron co-treated with epoxiconazole co-treated with Dichlorodiphenyl Dichloroethylene] results in increased expression of DLGAP3 mRNA (PMID 25607892)
- [Dibutyl Phthalate co-treated with Diethylhexyl Phthalate co-treated with vinclozolin co-treated with prochloraz co-treated with procymidone co-treated with Linuron co-treated with epoxiconazole co-treated with Dichlorodiphenyl Dichloroethylene] results in increased expression of DLGAP4 mRNA (PMID 25607892)
- [Plasticizers co-treated with Fungicides, Industrial co-treated with Linuron co-treated with enzacamene co-treated with octylmethoxycinnamate co-treated with Dichlorodiphenyl Dichloroethylene co-treated with butylparaben co-treated with Acetaminophen] results in decreased expression of DNM1 mRNA (PMID 34383603)
- [Dibutyl Phthalate co-treated with Diethylhexyl Phthalate co-treated with vinclozolin co-treated with prochloraz co-treated with procymidone co-treated with Linuron co-treated with epoxiconazole co-treated with Dichlorodiphenyl Dichloroethylene] results in increased expression of DOC2A mRNA (PMID 25607892)
- [Dibutyl Phthalate co-treated with Diethylhexyl Phthalate co-treated with vinclozolin co-treated with prochloraz co-treated with procymidone co-treated with Linuron co-treated with epoxiconazole co-treated with Dichlorodiphenyl Dichloroethylene] results in decreased expression of DPP10 mRNA (PMID 25607892)
- [Dibutyl Phthalate co-treated with Diethylhexyl Phthalate co-treated with vinclozolin co-treated with prochloraz co-treated with procymidone co-treated with Linuron co-treated with epoxiconazole co-treated with Dichlorodiphenyl Dichloroethylene] results in increased expression of DPP6 mRNA (PMID 25607892)
- [Dibutyl Phthalate co-treated with Diethylhexyl Phthalate co-treated with vinclozolin co-treated with prochloraz co-treated with procymidone co-treated with Linuron co-treated with epoxiconazole co-treated with Dichlorodiphenyl Dichloroethylene] results in decreased expression of DPYD mRNA (PMID 25607892)
- [Dibutyl Phthalate co-treated with Diethylhexyl Phthalate co-treated with vinclozolin co-treated with prochloraz co-treated with procymidone co-treated with Linuron co-treated with epoxiconazole co-treated with Dichlorodiphenyl Dichloroethylene] results in decreased expression of EGF mRNA (PMID 25607892)
- [Dibutyl Phthalate co-treated with Diethylhexyl Phthalate co-treated with vinclozolin co-treated with prochloraz co-treated with procymidone co-treated with Linuron co-treated with epoxiconazole co-treated with Dichlorodiphenyl Dichloroethylene] results in decreased expression of EGFR mRNA (PMID 25607892)
- [Dibutyl Phthalate co-treated with Diethylhexyl Phthalate co-treated with vinclozolin co-treated with prochloraz co-treated with procymidone co-treated with Linuron co-treated with epoxiconazole co-treated with Dichlorodiphenyl Dichloroethylene] results in increased expression of ERBB2 mRNA (PMID 25607892)
- [Dibutyl Phthalate co-treated with Diethylhexyl Phthalate co-treated with vinclozolin co-treated with prochloraz co-treated with procymidone co-treated with Linuron co-treated with epoxiconazole co-treated with Dichlorodiphenyl Dichloroethylene] results in decreased expression of ERBB3 mRNA (PMID 25607892)
- [Dibutyl Phthalate co-treated with Diethylhexyl Phthalate co-treated with vinclozolin co-treated with prochloraz co-treated with procymidone co-treated with Linuron co-treated with epoxiconazole co-treated with Dichlorodiphenyl Dichloroethylene] results in decreased expression of ERBB4 mRNA (PMID 25607892)
- [Dibutyl Phthalate co-treated with Diethylhexyl Phthalate co-treated with vinclozolin co-treated with prochloraz co-treated with procymidone co-treated with Linuron co-treated with epoxiconazole co-treated with Dichlorodiphenyl Dichloroethylene] results in increased expression of ERBB4 mRNA (PMID 25607892)
- [Plasticizers co-treated with Fungicides, Industrial co-treated with Linuron co-treated with enzacamene co-treated with octylmethoxycinnamate co-treated with Dichlorodiphenyl Dichloroethylene co-treated with butylparaben co-treated with Acetaminophen] results in decreased expression of ESR1 mRNA (PMID 34383603)
- [Dibutyl Phthalate co-treated with Diethylhexyl Phthalate co-treated with vinclozolin co-treated with prochloraz co-treated with procymidone co-treated with Linuron co-treated with epoxiconazole co-treated with Dichlorodiphenyl Dichloroethylene] results in increased expression of FMR1 mRNA (PMID 25607892)
- [Dibutyl Phthalate co-treated with Diethylhexyl Phthalate co-treated with vinclozolin co-treated with prochloraz co-treated with procymidone co-treated with Linuron co-treated with epoxiconazole co-treated with Dichlorodiphenyl Dichloroethylene] results in increased expression of FYN mRNA (PMID 25607892)
- [Dibutyl Phthalate co-treated with Diethylhexyl Phthalate co-treated with vinclozolin co-treated with prochloraz co-treated with procymidone co-treated with Linuron co-treated with epoxiconazole co-treated with Dichlorodiphenyl Dichloroethylene] results in decreased expression of GABRA4 mRNA (PMID 25607892)
- [Dibutyl Phthalate co-treated with Diethylhexyl Phthalate co-treated with vinclozolin co-treated with prochloraz co-treated with procymidone co-treated with Linuron co-treated with epoxiconazole co-treated with Dichlorodiphenyl Dichloroethylene] results in decreased expression of GABRB1 mRNA (PMID 25607892)
- [Dibutyl Phthalate co-treated with Diethylhexyl Phthalate co-treated with vinclozolin co-treated with prochloraz co-treated with procymidone co-treated with Linuron co-treated with epoxiconazole co-treated with Dichlorodiphenyl Dichloroethylene] results in decreased expression of GDNF mRNA (PMID 25607892)
- [Dibutyl Phthalate co-treated with Diethylhexyl Phthalate co-treated with vinclozolin co-treated with prochloraz co-treated with procymidone co-treated with Linuron co-treated with epoxiconazole co-treated with Dichlorodiphenyl Dichloroethylene] results in decreased expression of GLS mRNA (PMID 25607892)
- [Dibutyl Phthalate co-treated with Diethylhexyl Phthalate co-treated with vinclozolin co-treated with prochloraz co-treated with procymidone co-treated with Linuron co-treated with epoxiconazole co-treated with Dichlorodiphenyl Dichloroethylene] results in decreased expression of GRIA2 mRNA (PMID 25607892)
- [Dibutyl Phthalate co-treated with Diethylhexyl Phthalate co-treated with vinclozolin co-treated with prochloraz co-treated with procymidone co-treated with Linuron co-treated with epoxiconazole co-treated with Dichlorodiphenyl Dichloroethylene] results in decreased expression of GRIA4 mRNA (PMID 25607892)
- [Plasticizers co-treated with Fungicides, Industrial co-treated with Linuron co-treated with enzacamene co-treated with octylmethoxycinnamate co-treated with Dichlorodiphenyl Dichloroethylene co-treated with butylparaben co-treated with Acetaminophen] results in decreased expression of GRID2 mRNA (PMID 34383603)
- [Dibutyl Phthalate co-treated with Diethylhexyl Phthalate co-treated with vinclozolin co-treated with prochloraz co-treated with procymidone co-treated with Linuron co-treated with epoxiconazole co-treated with Dichlorodiphenyl Dichloroethylene] results in increased expression of GRIK1 mRNA (PMID 25607892)
- [Dibutyl Phthalate co-treated with Diethylhexyl Phthalate co-treated with vinclozolin co-treated with prochloraz co-treated with procymidone co-treated with Linuron co-treated with epoxiconazole co-treated with Dichlorodiphenyl Dichloroethylene] results in decreased expression of GRIK2 mRNA (PMID 25607892)
- [Dibutyl Phthalate co-treated with Diethylhexyl Phthalate co-treated with vinclozolin co-treated with prochloraz co-treated with procymidone co-treated with Linuron co-treated with epoxiconazole co-treated with Dichlorodiphenyl Dichloroethylene] results in increased expression of GRIN1 mRNA (PMID 25607892)
- [Dibutyl Phthalate co-treated with Diethylhexyl Phthalate co-treated with vinclozolin co-treated with prochloraz co-treated with procymidone co-treated with Linuron co-treated with epoxiconazole co-treated with Dichlorodiphenyl Dichloroethylene] results in increased expression of GRIN2B mRNA (PMID 25607892)
- [Plasticizers co-treated with Fungicides, Industrial co-treated with Linuron co-treated with enzacamene co-treated with octylmethoxycinnamate co-treated with Dichlorodiphenyl Dichloroethylene co-treated with butylparaben co-treated with Acetaminophen] results in decreased expression of GRIN2D mRNA (PMID 34383603)
- [Dibutyl Phthalate co-treated with Diethylhexyl Phthalate co-treated with vinclozolin co-treated with prochloraz co-treated with procymidone co-treated with Linuron co-treated with epoxiconazole co-treated with Dichlorodiphenyl Dichloroethylene] results in decreased expression of GRIP1 mRNA (PMID 25607892)
- [Dibutyl Phthalate co-treated with Diethylhexyl Phthalate co-treated with vinclozolin co-treated with prochloraz co-treated with procymidone co-treated with Linuron co-treated with epoxiconazole co-treated with Dichlorodiphenyl Dichloroethylene] results in increased expression of HES6 mRNA (PMID 25607892)
- [Dibutyl Phthalate co-treated with Diethylhexyl Phthalate co-treated with vinclozolin co-treated with prochloraz co-treated with procymidone co-treated with Linuron co-treated with epoxiconazole co-treated with Dichlorodiphenyl Dichloroethylene] results in increased expression of IGF2R mRNA (PMID 25607892)
- [Dibutyl Phthalate co-treated with Diethylhexyl Phthalate co-treated with vinclozolin co-treated with prochloraz co-treated with procymidone co-treated with Linuron co-treated with epoxiconazole co-treated with Dichlorodiphenyl Dichloroethylene] results in decreased expression of IL1RAPL1 mRNA (PMID 25607892)
- [Plasticizers co-treated with Fungicides, Industrial co-treated with Linuron co-treated with enzacamene co-treated with octylmethoxycinnamate co-treated with Dichlorodiphenyl Dichloroethylene co-treated with butylparaben co-treated with Acetaminophen] results in decreased expression of KISS1 mRNA (PMID 34383603)
- [Dibutyl Phthalate co-treated with Diethylhexyl Phthalate co-treated with vinclozolin co-treated with prochloraz co-treated with procymidone co-treated with Linuron co-treated with epoxiconazole co-treated with Dichlorodiphenyl Dichloroethylene] results in decreased expression of LRRC7 mRNA (PMID 25607892)
